Pathway: chlorophyll biosynthesis
Organism: Chlorobium phaeovibrioides (strain DSM 265 / 1930) (Prosthecochloris vibrioformis (strain DSM 265))

Class: Porphyrin-containing compound metabolism

Member: Glutamyl-tRNA reductase, gene hemA (Cvib_1244), UniProt A4SFJ7, EC 1.2.1.70
  (S)-4-amino-5-oxopentanoate + tRNA(Glu) + NADP(+) = L-glutamyl-tRNA(Glu) + NADPH + H(+) [RHEA:12344]
  Function: Catalyzes the NADPH-dependent reduction of glutamyl-tRNA(Glu) to glutamate 1-semialdehyde (GSA).
  Evidence for the pathway: by sequence model
Member: Porphobilinogen deaminase, gene hemC (Cvib_1245), UniProt A4SFJ8, EC 2.5.1.61
  4 porphobilinogen + H2O = hydroxymethylbilane + 4 NH4(+) [RHEA:13185]
  Cofactors: dipyrromethane
  Function: Tetrapolymerization of the monopyrrole PBG into the hydroxymethylbilane pre-uroporphyrinogen in several discrete steps.
  Evidence for the pathway: by sequence model
Member: Glutamate-1-semialdehyde 2,1-aminomutase, gene hemL (Cvib_1681), UniProt A4SGT2, EC 5.4.3.8
  (S)-4-amino-5-oxopentanoate = 5-aminolevulinate [RHEA:14265]
  Cofactors: pyridoxal 5'-phosphate
  Location: Cytoplasm
  Evidence for the pathway: by sequence model
